Pathway figure: Cox4i2 Triggers an Increase in Reactive Oxygen Species, Leading to Ferroptosis and Apoptosis in HHV7 Infected Schwann Cells
Paper: Cox4i2 Triggers an Increase in Reactive Oxygen Species, Leading to Ferroptosis and Apoptosis in HHV7 Infected Schwann Cells. Bowen Chang, et al. Front Mol Biosci. 2021;8:660072. PMC8138133, F6
Automatic matches of the figure's words to Homo sapiens gene names (unchecked): COX4I2, GPX4, SLC7A11, SLC3A2

Caption: The proposed model of Cox4i2 mediates an increase in ROS, ferroptosis, and apoptosis in HHV7-induced RSC96 cells. HHV7 infection increases the concentrations of the ROS, increasing oxidative stress via the activation of Cox4i2. On the one hand, Cox4i2 facilitates the intracellular iron overload and redox imbalance and induces ferroptosis. On the other hand, the upregulation of oxidative stress induced by Cox4i2 activates caspase3 by regulating the ERK signalling pathway and promotes apoptosis. The arrows indicate a positive action.
